Text mining of the figure suggests these Homo sapiens genes: GHSR, IRS1, UCP1, OPA1, MFN2, MT-CO2

Caption: Our data suggest that ghrelin signaling may regulate thermogenesis in BAT via the following 4 independent and interconnected signaling pathways: 1) Ablation of GHS-R stimulates SNS-mediated NE release, which in turn induces β3-AR expression, subsequently activating thermogenic signaling cascades in BAT. This involves activation of thermogenic signaling pathway PKA-CREB-UCP1 and lipolytic pathway PKA-HSL-UCP1. 2) Ablation of GHS-R enhances insulin signaling in BAT, which improves insulin sensitivity of BAT and activates key thermogenic regulator PKA. 3) Ablation of GHS-R enhances AMPK activity in BAT, which increases DNA and protein synthesis of mitochondria, thus increasing mitochondrial biogenesis. 4) Ablation of GHS-R augments mitochondrial dynamics, enhancing both mitochondrial fission and fussion; this restores mitochondrial architecture and improves mitochondrial homeostasis. Improved mitochondrial homeostasis enhances the sensitivity of mitochondria to FFA to further promote mitochondrial uncoupling. Collectively, GHS-R ablation increases thermogenesis in BAT by activating thermogenic signaling, sensitizing insulin signaling, increasing mitochondrial biogenesis, and enhancing mitochondrial dynamics.
Paper: The suppression of ghrelin signaling mitigates age-associated thermogenic impairment. Ligen Lin, et al. Aging (Albany NY). 2014 Dec;6(12):1019-1032. PMC4298363, F7
Pathway figure: Suppression of ghrelin signaling mitigates age-associated thermogenic impairment
